MNXR182912: UDPglucose:1,2-diacylglycerol 3-D-glucosyltransferase

Reaction: UDP + H(+) + Glcbeta1->3acyl2Gro = UDP-alpha-D-glucose + 1,2-Diacyl-sn-glycerol
Mass and charge balanced.

The same reaction in each source database:
- ModelSEED rxn39354 (UDPglucose:1,2-diacylglycerol 3-D-glucosyltransferase): UDP-glucose + 1,2-Diacyl-sn-glycerol = UDP + Glcbeta1->3acyl2Gro
